A compound

Properties
Formula: C10H13NO
Exact mass: 163.0997
Mol weight: 163.22

Reactions
this compound + H2O <=> Phenethylamine + Acetate (R07301, EC 3.5.1.85)

Name of this compound: N-(2-Phenylethyl)-acetamide
KEGG compound C06746
Also called: N-Acetylphenylethylamine; N-Acetyl-2-phenylethylamine

Cross-references
CAS: 877-95-2
PubChem: 8967
ChEBI: 18177
PDB-CCD: 54W[PDBj]
J-GLOBAL: J101.475G
